Organism: Mus musculus
Assembly: Heterodimer

Components:
1. Bcl2 (Apoptosis regulator Bcl-2, UniProt P10417), 1 copy
2. Bad (Bcl2-associated agonist of cell death, UniProt Q61337), 1 copy

Evidence: biological system reconstruction evidence based on orthology evidence used in manual assertion (ECO:0005544)
References: PMID 14634621

Complex: BAD:BCL-2 complex
Complex Portal accession: CPX-2019
Also called: BAD:BCL-2; BCL-2:BAD; BCL2:BAD

BH3 domain-containing BAD interacts with and inhibits anti-apoptotic BCL-2. Acts to prevent BCl-2 from sequestering BID and other pro-apoptotic molecules.

Gene Ontology: positive regulation of apoptotic process (GO:0043065); BAD-BCL-2 complex (GO:0097138)